delapril
Homo sapiens, Comparative Toxicogenomics Database, MeSH C047759

Delapril results in decreased activity of protein:
- CYP2J2 (PMID 30965050)

Interactions in context:
- CES1 protein results in increased hydrolysis of and results in increased activity of delapril (PMID 9300133)
